Pathway: AMP biosynthesis via salvage pathway
Organism: Cereibacter sphaeroides (strain ATCC 17029 / ATH 2.4.9) (Rhodobacter sphaeroides)

Class: Purine metabolism

Sub-pathway: AMP from adenine
Step 1 of 1: Adenine phosphoribosyltransferase, gene apt (Rsph17029_0485), UniProt A3PGY5, EC 2.4.2.7
  AMP + diphosphate = 5-phospho-alpha-D-ribose 1-diphosphate + adenine [RHEA:16609]
  Location: Cytoplasm
  Function: Catalyzes a salvage reaction resulting in the formation of AMP, that is energically less costly than de novo synthesis.
  Evidence for the pathway: by sequence model
